iIS312_Amastigote: Glutamate metabolism
Organism: Trypanosoma cruzi Dm28c
4 reactions and 2 genes.

- L-Glutamate + H2O + Nicotinamide adenine dinucleotide ⇌ 2-Oxoglutarate + H+ + Nicotinamide adenine dinucleotide - reduced + Ammonium in the cytosol. Glutamate dehydrogenase  NAD (EC 1.4.1.3, 1.4.1.2, 1.4.1.4), encoded by TCDM_03103.
- L-Glutamate + H2O + Nicotinamide adenine dinucleotide phosphate ⇌ 2-Oxoglutarate + H+ + Nicotinamide adenine dinucleotide phosphate - reduced + Ammonium in the cytosol. Glutamate dehydrogenase (NADP) (EC 1.4.1.13, 1.4.1.3, 1.4.1.4), encoded by TCDM_10134.
- L-Glutamate + H2O + Nicotinamide adenine dinucleotide phosphate ⇌ 2-Oxoglutarate + H+ + Nicotinamide adenine dinucleotide phosphate - reduced + Ammonium in the mitochondria. Glutamate dehydrogenase (NADP), mitochondrial (EC 1.4.1.13, 1.4.1.3, 1.4.1.4), encoded by TCDM_10134.
- L-Glutamate + H2O + Nicotinamide adenine dinucleotide ⇌ 2-Oxoglutarate + H+ + Nicotinamide adenine dinucleotide - reduced + Ammonium in the mitochondria. Glutamate dehydrogenase, mitochondria (EC 1.4.1.3, 1.4.1.2, 1.4.1.4), encoded by TCDM_03103.